MNXR166422: reaction in the MetaNetX namespace

Reaction: reduced [NADPH--hemoprotein reductase] (MNXM1090405) + L-tetrahomomethionine (MNXM730745) + O2 (MNXM735438) = oxidized [NADPH--hemoprotein reductase] (MNXM1090406) + N-hydroxy-L-tetrahomomethionine (MNXM736767) + H2O (WATER)
Not balanced or not checked.
Compounds:
- reduced [NADPH--hemoprotein reductase] (MNXM1090405; rheaG:11964)
- L-tetrahomomethionine (MNXM730745; chebi:134634), C9H19NO2S, charge 0, SMILES CSCCCCCC[C@H]([NH3+])C(=O)[O-]
- O2 (MNXM735438; chebi:15379), O2, charge 0, SMILES O=O
- oxidized [NADPH--hemoprotein reductase] (MNXM1090406; rheaG:11965)
- N-hydroxy-L-tetrahomomethionine (MNXM736767; chebi:134668), C9H18NO3S, charge -1, SMILES CSCCCCCC[C@H](NO)C(=O)[O-]
- H2O (WATER; mnx:WATER), H2O, charge 0, SMILES [H]O[H]

The same reaction in each source database:
- Rhea 25723: L-tetrahomomethionine + reduced [NADPH--hemoprotein reductase] + O2 = N-hydroxy-L-tetrahomomethionine + oxidized [NADPH--hemoprotein reductase] + H2O + 2 H(+)
